Drug: Aspartame (NF/INN)
KEGG drug D02381

Properties:
* Formula: C14H18N2O5
* Exact mass: 294.1216
* Mol weight: 294.30

Efficacy:
* Pharmaceutic aid (sweetener)

Targets:
* TAS1R2
* TAS1R3

Pathways of the targets:
* Taste transduction (hsa04742)
* Carbohydrate digestion and absorption (hsa04973)

Classification:
* Target-based classification of drugs > G Protein-coupled receptors > Metabotropic glutamate receptor family > Chemoreception > TAS1R2
* Target-based classification of drugs > G Protein-coupled receptors > Metabotropic glutamate receptor family > Chemoreception > TAS1R3

Comment:
* Same as: C11045
* Chemical structure group: DG01355

Cross-references:
* CAS: 22839-47-0
* PubChem: 7849440
* PDB-CCD: PME[PDBj]
* LigandBox: D02381
* NIKKAJI: J11.477D
